Compound: Galanthamine
KEGG compound C08526
Also called: Galantamine

## Properties
- Formula: C17H21NO3
- Exact mass: 287.1521
- Mol weight: 287.35

## Reactions
- Norgalanthamine + S-Adenosyl-L-methionine <=> Galanthamine + S-Adenosyl-L-homocysteine (R08441, EC 2.1.1.-)

## Pathways
- Isoquinoline alkaloid biosynthesis (map00950)
- Biosynthesis of alkaloids derived from shikimate pathway (map01063)
- Biosynthesis of secondary metabolites (map01110)

## Classification
- Phytochemical compounds > Alkaloids > Alkaloids derived from tyrosine > Isoquinoline alkaloids
- Natural toxins > Phytotoxins > Alkaloids > Isoquinoline alkaloids

## Comment
- Same as: D04292

## Cross-references
- CAS: 357-70-0
- PubChem: 10719
- KNApSAcK: C00001570
- PDB-CCD: GNT[PDBj]
- NIKKAJI: J11.407C
